PathWhiz reactions with no enzyme recorded

DG(14:0/26:0/0:0) + MG(16:0/0:0/0:0) => TG(14:0/16:0/26:0)
DG(14:0/24:0/0:0) + MG(18:0/0:0/0:0) => TG(14:0/18:0/24:0)
DG(14:0/22:0/0:0) + MG(20:0/0:0/0:0) => TG(14:0/20:0/22:0)
DG(15:0/26:0/0:0) + MG(15:0/0:0/0:0) => TG(15:0/15:0/26:0)
DG(15:0/25:0/0:0) + MG(16:0/0:0/0:0) => TG(15:0/16:0/25:0)
DG(16:0/24:0/0:0) + MG(16:0/0:0/0:0) => TG(16:0/16:0/24:0)
DG(16:0/22:0/0:0) + MG(18:0/0:0/0:0) => TG(16:0/18:0/22:0)
DG(16:0/20:0/0:0) + MG(20:0/0:0/0:0) => TG(16:0/20:0/20:0)
DG(18:0/20:0/0:0) + MG(18:0/0:0/0:0) => TG(18:0/18:0/20:0)
DG(10:0/18:0/0:0) + MG(29:0/0:0/0:0) => TG(10:0/18:0/29:0)
DG(10:0/20:0/0:0) + MG(27:0/0:0/0:0) => TG(10:0/20:0/27:0)
DG(10:0/25:0/0:0) + MG(22:0/0:0/0:0) => TG(10:0/22:0/25:0)
DG(12:0/30:0/0:0) + MG(15:0/0:0/0:0) => TG(12:0/15:0/30:0)
DG(12:0/16:0/0:0) + MG(29:0/0:0/0:0) => TG(12:0/16:0/29:0)
DG(12:0/18:0/0:0) + MG(27:0/0:0/0:0) => TG(12:0/18:0/27:0)
DG(12:0/20:0/0:0) + MG(25:0/0:0/0:0) => TG(12:0/20:0/25:0)
DG(14:0/14:0/0:0) + MG(29:0/0:0/0:0) => TG(14:0/14:0/29:0)
DG(14:0/28:0/0:0) + MG(15:0/0:0/0:0) => TG(14:0/15:0/28:0)
DG(14:0/16:0/0:0) + MG(27:0/0:0/0:0) => TG(14:0/16:0/27:0)
DG(14:0/18:0/0:0) + MG(25:0/0:0/0:0) => TG(14:0/18:0/25:0)
DG(15:0/27:0/0:0) + MG(15:0/0:0/0:0) => TG(15:0/15:0/27:0)
DG(15:0/26:0/0:0) + MG(16:0/0:0/0:0) => TG(15:0/16:0/26:0)
DG(15:0/24:0/0:0) + MG(18:0/0:0/0:0) => TG(15:0/18:0/24:0)
DG(15:0/22:0/0:0) + MG(20:0/0:0/0:0) => TG(15:0/20:0/22:0)
DG(16:0/25:0/0:0) + MG(16:0/0:0/0:0) => TG(16:0/16:0/25:0)
1-MLCL(0:0/14:0/14:0/16:0) => 2-MLCL(14:0/14:0/16:0/0:0)
1-MLCL(0:0/14:0/14:0/14:0) => 2-MLCL(14:0/14:0/14:0/0:0)
1-MLCL(0:0/14:0/14:0/18:1(9Z)) => 2-MLCL(14:0/14:0/18:1(9Z)/0:0)
1-MLCL(0:0/14:0/14:1(9Z)/18:0) => 2-MLCL(14:0/14:1(9Z)/18:0/0:0)
1-MLCL(0:0/14:0/14:0/14:1(9Z)) => 2-MLCL(14:0/14:0/14:1(9Z)/0:0)
1-MLCL(0:0/14:0/14:1(9Z)/18:1(9Z)) => 2-MLCL(14:0/14:1(9Z)/18:1(9Z)/0:0)
1-MLCL(0:0/14:0/14:0/15:0) => 2-MLCL(14:0/14:0/15:0/0:0)
1-MLCL(0:0/14:0/14:0/15:1(9Z)) => 2-MLCL(14:0/14:0/15:1(9Z)/0:0)
1-MLCL(0:0/14:0/16:0/16:1(9Z)) => 2-MLCL(14:0/16:0/16:1(9Z)/0:0)
1-MLCL(0:0/14:0/14:0/16:1(9Z)) => 2-MLCL(14:0/14:0/16:1(9Z)/0:0)
1-MLCL(0:0/14:1(9Z)/14:1(9Z)/18:0) => 2-MLCL(14:1(9Z)/14:1(9Z)/18:0/0:0)
1-MLCL(0:0/14:0/14:1(9Z)/14:1(9Z)) => 2-MLCL(14:0/14:1(9Z)/14:1(9Z)/0:0)
1-MLCL(0:0/14:0/14:1(9Z)/15:0) => 2-MLCL(14:0/14:1(9Z)/15:0/0:0)
1-MLCL(0:0/14:0/14:1(9Z)/15:1(9Z)) => 2-MLCL(14:0/14:1(9Z)/15:1(9Z)/0:0)
1-MLCL(0:0/14:1(9Z)/16:0/16:0) => 2-MLCL(14:1(9Z)/16:0/16:0/0:0)
1-MLCL(0:0/14:0/14:1(9Z)/16:0) => 2-MLCL(14:0/14:1(9Z)/16:0/0:0)
1-MLCL(0:0/14:1(9Z)/16:0/16:1(9Z)) => 2-MLCL(14:1(9Z)/16:0/16:1(9Z)/0:0)
1-MLCL(0:0/14:0/14:1(9Z)/16:1(9Z)) => 2-MLCL(14:0/14:1(9Z)/16:1(9Z)/0:0)
1-MLCL(0:0/14:0/15:0/15:0) => 2-MLCL(14:0/15:0/15:0/0:0)
1-MLCL(0:0/15:0/15:0/16:1(9Z)) => 2-MLCL(15:0/15:0/16:1(9Z)/0:0)
1-MLCL(0:0/15:0/15:1(9Z)/16:0) => 2-MLCL(15:0/15:1(9Z)/16:0/0:0)
1-MLCL(0:0/14:0/15:0/15:1(9Z)) => 2-MLCL(14:0/15:0/15:1(9Z)/0:0)
1-MLCL(0:0/15:0/15:1(9Z)/16:1(9Z)) => 2-MLCL(15:0/15:1(9Z)/16:1(9Z)/0:0)
1-MLCL(0:0/14:0/15:0/16:0) => 2-MLCL(14:0/15:0/16:0/0:0)
1-MLCL(0:0/14:0/15:0/16:1(9Z)) => 2-MLCL(14:0/15:0/16:1(9Z)/0:0)
1-MLCL(0:0/14:0/15:0/18:0) => 2-MLCL(14:0/15:0/18:0/0:0)
1-MLCL(0:0/14:0/15:0/20:0) => 2-MLCL(14:0/15:0/20:0/0:0)
1-MLCL(0:0/15:1(9Z)/15:1(9Z)/16:0) => 2-MLCL(15:1(9Z)/15:1(9Z)/16:0/0:0)
1-MLCL(0:0/14:0/15:1(9Z)/15:1(9Z)) => 2-MLCL(14:0/15:1(9Z)/15:1(9Z)/0:0)
1-MLCL(0:0/14:0/15:1(9Z)/16:0) => 2-MLCL(14:0/15:1(9Z)/16:0/0:0)
1-MLCL(0:0/14:0/15:1(9Z)/16:1(9Z)) => 2-MLCL(14:0/15:1(9Z)/16:1(9Z)/0:0)
1-MLCL(0:0/14:0/16:1(9Z)/16:1(9Z)) => 2-MLCL(14:0/16:1(9Z)/16:1(9Z)/0:0)
1-MLCL(0:0/14:1(9Z)/14:1(9Z)/14:1(9Z)) => 2-MLCL(14:1(9Z)/14:1(9Z)/14:1(9Z)/0:0)
1-MLCL(0:0/14:1(9Z)/14:1(9Z)/15:0) => 2-MLCL(14:1(9Z)/14:1(9Z)/15:0/0:0)
1-MLCL(0:0/14:1(9Z)/14:1(9Z)/16:0) => 2-MLCL(14:1(9Z)/14:1(9Z)/16:0/0:0)
1-MLCL(0:0/14:1(9Z)/15:0/15:0) => 2-MLCL(14:1(9Z)/15:0/15:0/0:0)
1-MLCL(0:0/14:1(9Z)/15:0/15:1(9Z)) => 2-MLCL(14:1(9Z)/15:0/15:1(9Z)/0:0)
1-MLCL(0:0/14:1(9Z)/15:0/16:0) => 2-MLCL(14:1(9Z)/15:0/16:0/0:0)
1-MLCL(0:0/14:1(9Z)/15:0/16:1(9Z)) => 2-MLCL(14:1(9Z)/15:0/16:1(9Z)/0:0)
1-MLCL(0:0/14:1(9Z)/15:1(9Z)/16:0) => 2-MLCL(14:1(9Z)/15:1(9Z)/16:0/0:0)
1-MLCL(0:0/14:1(9Z)/15:1(9Z)/16:1(9Z)) => 2-MLCL(14:1(9Z)/15:1(9Z)/16:1(9Z)/0:0)
1-MLCL(0:0/15:0/15:0/15:0) => 2-MLCL(15:0/15:0/15:0/0:0)
1-MLCL(0:0/15:0/15:0/15:1(9Z)) => 2-MLCL(15:0/15:0/15:1(9Z)/0:0)
1-MLCL(0:0/15:0/15:0/25:0) => 2-MLCL(15:0/15:0/25:0/0:0)
1-MLCL(0:0/15:0/15:0/27:0) => 2-MLCL(15:0/15:0/27:0/0:0)
1-MLCL(0:0/15:0/16:0/18:0) => 2-MLCL(15:0/16:0/18:0/0:0)
1-MLCL(0:0/15:0/16:0/20:0) => 2-MLCL(15:0/16:0/20:0/0:0)
1-MLCL(0:0/15:0/16:0/22:0) => 2-MLCL(15:0/16:0/22:0/0:0)
1-MLCL(0:0/15:0/16:0/24:0) => 2-MLCL(15:0/16:0/24:0/0:0)
1-MLCL(0:0/15:0/16:0/26:0) => 2-MLCL(15:0/16:0/26:0/0:0)
1-MLCL(0:0/15:0/18:0/20:0) => 2-MLCL(15:0/18:0/20:0/0:0)
1-MLCL(0:0/15:0/18:0/22:0) => 2-MLCL(15:0/18:0/22:0/0:0)
1-MLCL(0:0/15:0/18:0/24:0) => 2-MLCL(15:0/18:0/24:0/0:0)
1-MLCL(0:0/15:0/20:0/22:0) => 2-MLCL(15:0/20:0/22:0/0:0)
1-MLCL(0:0/15:0/15:1(9Z)/15:1(9Z)) => 2-MLCL(15:0/15:1(9Z)/15:1(9Z)/0:0)
1-MLCL(0:0/15:1(9Z)/15:1(9Z)/15:1(9Z)) => 2-MLCL(15:1(9Z)/15:1(9Z)/15:1(9Z)/0:0)
1-MLCL(0:0/15:0/16:0/16:0) => 2-MLCL(15:0/16:0/16:0/0:0)
1-MLCL(0:0/16:0/16:0/25:0) => 2-MLCL(16:0/16:0/25:0/0:0)
7,8-dihydroneopterin 3'-triphosphate + Water => Pyrophosphate + Hydrogen Ion + 7,8-dihydroneopterin 3'-phosphate
7,8-Dihydroneopterin => Glycolaldehyde + 6-hydroxymethyl-7,8-dihydropterin
6-hydroxymethyl-7,8-dihydropterin + Adenosine triphosphate => Adenosine monophosphate + Hydrogen Ion + (2-amino-4-hydroxy-7,8-dihydropteridin-6-yl)methyl diphosphate
(2-amino-4-hydroxy-7,8-dihydropteridin-6-yl)methyl diphosphate + p-Aminobenzoic acid => Pyrophosphate + 7,8-Dihydropteroic acid
4-amino-4-deoxychorismate => Pyruvic acid + Hydrogen Ion + p-Aminobenzoic acid
Chorismate + L-Glutamine => L-Glutamic acid + 4-amino-4-deoxychorismate
7,8-Dihydropteroic acid + Adenosine triphosphate + L-Glutamic acid => Adenosine diphosphate + Phosphate + Hydrogen Ion + 7,8-dihydrofolate monoglutamate
7,8-dihydrofolate monoglutamate + Hydrogen Ion + NADPH => NADP + Tetrahydrofolic acid
Fructose 1,6-bisphosphate + Water => Fructose 6-phosphate + Phosphate
Xylulose 5-phosphate + D-Erythrose 4-phosphate <=> Fructose 6-phosphate + D-Glyceraldehyde 3-phosphate
Fructose 1,6-bisphosphate <=> Dihydroxyacetone phosphate + D-Glyceraldehyde 3-phosphate
Sedoheptulose 1,7-bisphosphate + Water => D-Sedoheptulose 7-phosphate + Phosphate
D-Sedoheptulose 7-phosphate + D-Glyceraldehyde 3-phosphate <=> D-Ribose 5-phosphate + Xylulose 5-phosphate
NADP + Hydrogen Ion => NADPH
Epigallocatechin gallate => (-)-Epigallocatechin
Epigallocatechin gallate => 1,2,3-Trihydroxybenzene
Epigallocatechin gallate => Gallic acid
(-)-Epigallocatechin => 1-(3′,4′,5′-trihydroxyphenyl)-3-(2",4",6"-trihydroxy)propan-2-ol
1-(3′,4′,5′-trihydroxyphenyl)-3-(2",4",6"-trihydroxy)propan-2-ol => 5-(3',4',5'-trihydroxyphenyl)-γ-valerolactone
Epicatechin => 1-(3,4-dihydroxyphenyl)-3-(2,4,6-trihydroxy)propan-2-ol
1,2,3-Trihydroxybenzene => Pyrocatechol
1-(3,4-dihydroxyphenyl)-3-(2,4,6-trihydroxy)propan-2-ol => 5-(3',4'-Dihydroxyphenyl)-γ-valerolactone
5-(3',4',5'-trihydroxyphenyl)-γ-valerolactone => 5-(3',5'-Dihydroxyphenyl)-γ-valerolactone
5-(3',4',5'-trihydroxyphenyl)-γ-valerolactone => (S)-4-Hydroxy-5-(3,4,5-trihydroxyphenyl)valeric acid
5-(3',4'-Dihydroxyphenyl)-γ-valerolactone => 4-hydroxy-5-(3,4-dihydroxyphenyl)valeric acid
5-(3',4'-Dihydroxyphenyl)-γ-valerolactone => 5-[(4-hydroxyphenyl)methyl]oxolan-2-one
5-(3',4'-Dihydroxyphenyl)-γ-valerolactone => 5-[(3-hydroxyphenyl)methyl]oxolan-2-one
5-(3',5'-Dihydroxyphenyl)-γ-valerolactone => (S)-4-Hydroxy-5-(3,5-dihydroxyphenyl)valeric acid
(S)-4-Hydroxy-5-(3,4,5-trihydroxyphenyl)valeric acid => (S)-4-Hydroxy-5-(3,5-dihydroxyphenyl)valeric acid
(S)-4-Hydroxy-5-(3,4,5-trihydroxyphenyl)valeric acid => 3,4-Dihydroxybenzeneacetic acid
4-hydroxy-5-(3,4-dihydroxyphenyl)valeric acid => 3,4-Dihydroxybenzeneacetic acid
4-hydroxy-5-(3,4-dihydroxyphenyl)valeric acid => 3-(3-Hydroxyphenyl)propanoic acid
4-hydroxy-5-(3,4-dihydroxyphenyl)valeric acid => 4-Hydroxy-5-(3'-hydroxyphenyl)-valeric acid
3,4-Dihydroxybenzeneacetic acid => p-Hydroxyphenylacetic acid
5-[(3-hydroxyphenyl)methyl]oxolan-2-one => 4-Hydroxy-5-(3'-hydroxyphenyl)-valeric acid
p-Hydroxyphenylacetic acid => 4-Hydroxybenzoic acid
3,4-Dihydroxybenzeneacetic acid => Homovanillic acid
4-Hydroxybenzoic acid => Hippuric acid
3-(3-Hydroxyphenyl)propanoic acid => 3-(3-Hydroxyphenyl)-3-hydroxypropanoic acid